Compound: Maleic hydrazide
KEGG compound C18474

Properties
  Formula: C4H4N2O2
  Exact mass: 112.0273
  Mol weight: 112.0868

Classification
  Pesticides > Pesticides > Plant growth regulators > Others

Cross-references
  CAS: 123-33-1
  PubChem: 124489148
  ChEBI: 81771
